Reactions and enzymes of one metabolic pathway
- maleylacetate reductase (EC 1.3.1.32): 3-oxoadipate + NADP+ = 2-maleylacetate + NADPH + H+
   note: NAD+ (see R02988); natural substrates
   ids: KEGG R02989; MetaCyc MALEYLACETATE-REDUCTASE-RXN; BRENDA BR36814
- maleylacetate reductase (EC 1.3.1.32): 3-oxoadipate + NAD+ = 2-maleylacetate + NADH + H+
   note: NADP+ (see R02989); natural substrates
   ids: KEGG R02988; MetaCyc MALEYLACETATE-REDUCTASE-RXN_WOP; BRENDA BR36814_WOP
- resorcinol 4-hydroxylase (FADH2) (EC 1.14.14.27): resorcinol + FADH2 + O2 = hydroxyquinol + FAD + H2O
   note: natural substrates
   ids: MetaCyc R307-RXN; BRENDA BR51700
- gamma-resorcylate decarboxylase (EC 4.1.1.103): 2,6-dihydroxybenzoate = 1,3-dihydroxybenzene + CO2
   note: natural substrates
   ids: MetaCyc RXN-17555; BRENDA BR51788
- catechol 1,2-dioxygenase (EC 1.13.11.1); hydroxyquinol 1,2-dioxygenase (EC 1.13.11.37); hydroquinone 1,2-dioxygenase (EC 1.13.11.66): hydroxyquinol + O2 = maleylacetate
   note: multi-step reaction (see R04061+R03892); natural substrates, multi-step reaction
   ids: KEGG R03891; MetaCyc RXN-10137; SABIO-RK 3637; BRENDA BR40473
Gene names in square brackets are Swiss-Prot proteins with that EC number.

Pathway: gamma-resorcylate degradation I (MetaCyc pathway; reactions matched in BKMS-react)